Reaction: S-adenosyl-L-methionine:isoliquiritigenin 2'-O-methyltransferase
KEGG reaction R07242

Equation:
S-Adenosyl-L-methionine + Isoliquiritigenin <=> S-Adenosyl-L-homocysteine + 2'-O-Methylisoliquiritigenin

Compounds:
* S-Adenosyl-L-methionine (C00019, C15H22N6O5S)
* S-Adenosyl-L-homocysteine (C00021, C14H20N6O5S)
* Isoliquiritigenin (C08650, C15H12O4)
* 2'-O-Methylisoliquiritigenin (C15531, C16H14O4)

Substrate-product pairs:
* S-Adenosyl-L-methionine / S-Adenosyl-L-homocysteine (RC00003)
* Isoliquiritigenin / 2'-O-Methylisoliquiritigenin (RC00392)

Enzymes:
* isoliquiritigenin 2'-O-methyltransferase (EC 2.1.1.154)

Cross-references:
* RHEA: 21611
